Probable Xaa-Pro aminopeptidase UREG_07123 (gene (REFSEQ) HYPOTHETICAL PROTEIN, UniProt C4JY72, HMDBP14090); also called Aminoacylproline aminopeptidase, Prolidase

Organism: Uncinocarpus reesii 1704
EC: 3.4.11.9
Specific function: Catalyzes the removal of a penultimate prolyl residue from the N-termini of peptides.
Domains: AMP_N (PF05195), Peptidase_M24 (PF00557)

Associated metabolites:
Prolyl; Tripeptide

Gene Ontology:
Molecular function: manganese ion binding; metalloaminopeptidase activity

References:
PMID 19717792